Organism: Mus musculus
Source: PhosphoSitePlus regulatory sites

Modified sites with a known effect (2):
- S35 phosphorylation: EGIKSNPsKRHRDRL | domain HLH | process: carcinogenesis, induced; apoptosis, inhibited | PMID 35405096
- S67 phosphorylation: INKLDKLsVLRLSVS | domain HLH | function: intracellular localization | PMID 14985336

Protein: Ahr (aryl-hydrocarbon receptor)
Protein type: DNA-binding; Transcription factor
UniProt: P30561
